NO=nitric oxide; NOS=nitric oxide synthase; GC=guanylase cyclase; GTP=guanosine triphosphate; cGMP=cyclic guanosine monophos-phate; ADMA=asymmetric dimethylarginine; L-NMMA
Impact of the L-arginine-Nitric Oxide Pathway and Oxidative Stress on the Pathogenesis of the Metabolic Syndrome. C.R Assumpção, et al. Open Biochem J. 2008;2:108-115. PMC2570556, F1
